Proteasomal ubiquitin-dependent pathway in Drosophila melanogaster (Fruit fly)

Class: Protein degradation

Member: Nuclear protein localization protein 4 homolog, gene Npl4, UniProt Q9VBP9
  Function: May be part of a complex that binds ubiquitinated proteins and that is necessary for the export of misfolded proteins from the ER to the cytoplasm, where they are degraded by the proteasome.
